Organism: Aspergillus fumigatus (Neosartorya fumigata)

Member: Chanoclavine-I dehydrogenase, gene fgaDH, UniProt D3J0Z1, EC 1.1.1.332
  chanoclavine-I + NAD(+) = chanoclavine-I aldehyde + NADH + H(+) [RHEA:33891] PMID:20039019
  Evidence for the pathway: experimental (PMID:20039019)
Member: 4-dimethylallyltryptophan N-methyltransferase, gene fgaMT, UniProt B6D5I7, EC 2.1.1.261
  4-(3-methylbut-2-enyl)-L-tryptophan + S-adenosyl-L-methionine = 4-(3-methylbut-2-enyl)-L-abrine + S-adenosyl-L-homocysteine + H(+) [RHEA:34435] PMID:18678866
  Function: Methyltransferase that mediates the second step of biosynthesis of ergot alkaloid biosynthesis. Catalyzes the N-methylation of 4-dimethylallyl-L-tryptophan in the presence of S-adenosyl-L-methionine, resulting in the formation of 4-dimethylallyl-L-abrine. Ergot alkaloids, which are produced by endophyte fungi, can enhance plant host fitness, but also cause livestock toxicosis to host plants.
  Evidence for the pathway: experimental (PMID:18678866)

Pathway: ergot alkaloid biosynthesis (alkaloid biosynthesis) in Aspergillus fumigatus (Neosartorya fumigata).
